# VSIG10L
Organism: Homo sapiens
Protein name: V-set and immunoglobulin domain-containing protein 10-like

Ligands in cell-cell communication lists:
- GPC3 (Glypican-3): listed by Cellinker (via LIANA), LIANA consensus, NicheNet v2
- AXL (Tyrosine-protein kinase receptor UFO): listed by Cellinker (via LIANA)